Pax1 (MGI:MGI:97485)
Organism: Mus musculus
Type: Gene Ontology causal activity model

Annotated activities:
- Pax1 has DNA-binding transcription factor activity [author statement supported by traceable reference: PMID 10197584]
- Pax1 acts causally upstream of or within pattern specification process (occurs in thoracic segment skeleton) [mutant phenotype: PMID 11900462]
- Pax1 acts causally upstream of or within thymus development (results in development of thymus primordium) [genetic interaction: PMID 11476574]
- Pax1 acts causally upstream of or within cell population proliferation (occurs in sclerotome) [mutant phenotype: PMID 10364424]
- Pax1 acts causally upstream of or within skeletal system development (results in development of thoracic segment skeleton) [mutant phenotype: PMID 11900462]
- Pax1 acts causally upstream of or within skeletal system development [mutant phenotype: PMID 10364424]
- Pax1 acts causally upstream of or within positive regulation of transcription by RNA polymerase II (input Nkx2-5) [genetic interaction: PMID 15024065]
- Pax1 acts causally upstream of or within parathyroid gland development (results in development of 3rd branchial pouch) [genetic interaction: PMID 11476574]
- Pax1 acts causally upstream of or within animal organ morphogenesis [author statement supported by traceable reference: PMID 10197584]
- Pax1 acts causally upstream of or within CD8-positive, alpha-beta T cell differentiation (occurs in thymus; results in acquisition of features of CD8-positive, alpha-beta T cell) [mutant phenotype: PMID 16093716]
- Pax1 acts causally upstream of or within CD4-positive, alpha-beta T cell differentiation (occurs in thymus; results in acquisition of features of CD4-positive, alpha-beta T cell) [mutant phenotype: PMID 16093716]
- Pax1 acts causally upstream of or within regulation of DNA-templated transcription [author statement supported by traceable reference: PMID 10197584]
- Pax1 acts causally upstream of or within bone morphogenesis [mutant phenotype: PMID 7607069]
- Pax1 acts causally upstream of or within somitogenesis [mutant phenotype: PMID 16093716]
Other statements:
- Pax1 (part of transcription regulator complex) [author statement supported by traceable reference: PMID 10197584]